# (7Z,10Z,13Z)-Docosatrienoic acid
KEGG compound C21940
Also called: 7Z,10Z,13Z-Docosatrienoic acid

## Properties
* Formula: C22H38O2
* Exact mass: 334.2872
* Mol weight: 334.54

## Cross-references
* PubChem: 376218973
